Reaction: 5,10-methylenetetrahydromethanopterin (MNXM1103747) + glycine (MNXM29) + H2O (WATER) = 5,6,7,8-tetrahydromethanopterin (MNXM1103753) + L-serine (MNXM737787)
Mass and charge balanced.
Compounds:
- 5,10-methylenetetrahydromethanopterin (MNXM1103747; chebi:57818), C31H42N6O16P, charge -3, SMILES C[C@@H]1NC2=C(C(=O)NC(N)=N2)N2CN(C3=CC=C(C[C@H](O)[C@H](O)[C@H](O)CO[C@H]4O[C@H](COP(=O)([O-])O[C@@H](CCC(=O)[O-])C(=O)[O-])[C@@H](O)[C@H]4O)C=C3)[C@H](C)[C@@H]12
- glycine (MNXM29; chebi:57305), C2H5NO2, charge 0, SMILES [NH3+]CC(=O)[O-]
- H2O (WATER; mnx:WATER), H2O, charge 0, SMILES [H]O[H]
- 5,6,7,8-tetrahydromethanopterin (MNXM1103753; chebi:58103), C30H42N6O16P, charge -3, SMILES C[C@@H]1NC2=C(N[C@H]1[C@@H](C)NC1=CC=C(C[C@H](O)[C@H](O)[C@H](O)CO[C@H]3O[C@H](COP(=O)([O-])O[C@@H](CCC(=O)[O-])C(=O)[O-])[C@@H](O)[C@H]3O)C=C1)C(=O)NC(N)=N2
- L-serine (MNXM737787; chebi:33384), C3H7NO3, charge 0, SMILES [NH3+][C@@H](CO)C(=O)[O-]

The same reaction in each source database:
- KEGG: L-Serine + 5,6,7,8-Tetrahydromethanopterin <=> 5,10-Methylenetetrahydromethanopterin + Glycine + H2O
- MetaCyc: 5,10-methylene-tetrahydromethanopterin + glycine + H2O <=> tetrahydromethanopterin + L-serine
- Rhea: 5,10-methylenetetrahydromethanopterin + glycine + H2O = 5,6,7,8-tetrahydromethanopterin + L-serine
- ModelSEED: L-Serine + H4MPT = H2O + Glycine + 5,10-Methylenetetrahydromethanopterin

Names: 5,10-methylenetetrahydromethanopterin:glycine hydroxymethyltransferase; R09099; glycine hydroxymethyltransferase
EC numbers: 2.1.2.-; 2.1.2.1 (glycine hydroxymethyltransferase)
Source identifiers: KEGG R09099, MetaCyc THMPT-SER-RXN, Rhea 47104, ModelSEED rxn15964
MetaNetX MNXR112540
